Reactions and enzymes of one metabolic pathway
1. myristoyl-CoA + acetyl-CoA = CoA + 3-oxopalmitoyl-CoA
   enzyme: acetyl-CoA C-myristoyltransferase (EC 2.3.1.155) [Homo sapiens SCP2, ACAA1; Mus musculus Scp2, Acaa1a, Acaa1b]; acetyl-CoA C-acyltransferase (EC 2.3.1.16) [Homo sapiens HADHB, SCP2, ACAA1, ACAA2; Mus musculus Hadhb, Scp2, Acaa1a, Acaa1b, Acaa2; Saccharomyces cerevisiae S288C POT1; Escherichia coli K-12 fadA, fadI; Arabidopsis thaliana KAT1, PED1, KAT5; Bacillus subtilis subsp. subtilis str. 168 fadA]
   note: natural substrates
   ids: KEGG R03991; MetaCyc 2.3.1.155-RXN,RXN-16560; SABIO-RK 3726; BRENDA BR29472
2. myristoyl-CoA + oxidized electron-transfer flavoprotein + H+ = (2E)-tetradec-2-enoyl-CoA + reduced electron-transfer flavoprotein
   enzyme: long-chain acyl-CoA dehydrogenase (EC 1.3.8.8) [Homo sapiens ACAD9, ACADL, ACADVL, ACAD11; Mus musculus Acad9, Acadl, Acadvl, Acad11; Escherichia coli K-12 fadE]
   note: natural substrates, generic, protein
   ids: MetaCyc RXN-14131
3. Lauroyl-CoA + Acetyl-CoA <=> CoA + 3-Oxotetradecanoyl-CoA
   enzyme: acetyl-CoA C-acyltransferase (EC 2.3.1.16) [Homo sapiens HADHB, SCP2, ACAA1, ACAA2; Mus musculus Hadhb, Scp2, Acaa1a, Acaa1b, Acaa2; Saccharomyces cerevisiae S288C POT1; Escherichia coli K-12 fadA, fadI; Arabidopsis thaliana KAT1, PED1, KAT5; Bacillus subtilis subsp. subtilis str. 168 fadA]
   note: natural substrates
   ids: KEGG R03858; MetaCyc RXN-14268
4. a long-chain (S)-3-hydroxyacyl-CoA + NAD+ = a long-chain 3-oxoacyl-CoA + NADH + H+
   enzyme: long-chain-3-hydroxyacyl-CoA dehydrogenase (EC 1.1.1.211) [Homo sapiens HADHA; Mus musculus Hadha]; 3-hydroxyacyl-CoA dehydrogenase (EC 1.1.1.35) [Homo sapiens EHHADH, HSD17B10, HADH; Mus musculus Ehhadh, Hsd17b10, Hadh; Escherichia coli K-12 fadB, fadJ; Arabidopsis thaliana AIM1, MFP2; Bacillus subtilis subsp. subtilis str. 168 fadN]
   note: natural substrates
   ids: KEGG R04737; MetaCyc 1.1.1.211-RXN,RXN-14271; SABIO-RK 4393; BRENDA BR50824
5. trans-2-tetradecenoyl-CoA + H2O = (3S)-3-hydroxytetradecanoyl-CoA
   enzyme: enoyl-CoA hydratase (EC 4.2.1.17) [Homo sapiens HADHA, ECHS1, EHHADH; Mus musculus Hadha, Echs1, Ehhadh; Escherichia coli K-12 fadB, fadJ, paaF; Arabidopsis thaliana AIM1, ECHIA, At4g16800, MFP2; Bacillus subtilis subsp. subtilis str. 168 fadB]; medium-chain-enoyl-CoA hydratase (EC 4.2.1.74)
   note: natural substrates
   ids: KEGG R04740; MetaCyc RXN-14273; SABIO-RK 4396; BRENDA BS2105
6. trans-2-hexadecenoyl-CoA + H2O = (3S)-hydroxyhexadecanoyl-CoA
   enzyme: enoyl-CoA hydratase (EC 4.2.1.17) [Homo sapiens HADHA, ECHS1, EHHADH; Mus musculus Hadha, Echs1, Ehhadh; Escherichia coli K-12 fadB, fadJ, paaF; Arabidopsis thaliana AIM1, ECHIA, At4g16800, MFP2; Bacillus subtilis subsp. subtilis str. 168 fadB]; medium-chain-enoyl-CoA hydratase (EC 4.2.1.74)
   note: natural substrates
   ids: KEGG R04738; MetaCyc LONG-CHAIN-ENOYL-COA-HYDRATASE-RXN,RXN-14272; SABIO-RK 4394; BRENDA BS406780
7. (S)-3-Hydroxytetradecanoyl-CoA + NAD+ <=> 3-Oxotetradecanoyl-CoA + NADH
   enzyme: no enzyme assigned; long-chain-3-hydroxyacyl-CoA dehydrogenase (EC 1.1.1.211) [Homo sapiens HADHA; Mus musculus Hadha]; 3-hydroxyacyl-CoA dehydrogenase (EC 1.1.1.35) [Homo sapiens EHHADH, HSD17B10, HADH; Mus musculus Ehhadh, Hsd17b10, Hadh; Escherichia coli K-12 fadB, fadJ; Arabidopsis thaliana AIM1, MFP2; Bacillus subtilis subsp. subtilis str. 168 fadN]
   note: natural substrates
   ids: KEGG R04739; MetaCyc RXN-12507; SABIO-RK 4395
8. lauroyl-CoA + ferrocytochrome b5 + dioxygen + H+ = (9E)-dodecenoyl-CoA + ferricytochrome b5 + H2O
   enzyme:  (EC 1.14.19)
   note: natural substrates, protein
   ids: MetaCyc RXN-16541
9. palmitoyl-CoA + oxidized electron-transfer flavoprotein + H+ = (2E)-hexadecenoyl-CoA + reduced electron-transfer flavoprotein
   enzyme: very-long-chain acyl-CoA dehydrogenase (EC 1.3.8.9) [Homo sapiens ACADVL; Mus musculus Acadvl]
   note: natural substrates, generic, protein
   ids: MetaCyc RXN-16540
10. (9E)-dodecenoyl-CoA + ferrocytochrome b5 + dioxygen + H+ = (8E,10E)-dodeca-8,10-dienoyl-CoA + ferricytochrome b5 + H2O
   enzyme:  (EC 1.14.19)
   note: natural substrates, protein
   ids: MetaCyc RXN-16542
11. (8E,10E)-dodeca-8,10-dienoate + NADPH + H+ = (8E,10E)-dodeca-8,10-dienol + NADP+ + H2O
   enzyme:  (EC 1.2.1)
   note: natural substrates
   ids: MetaCyc RXN-16543
Gene names in square brackets are Swiss-Prot proteins with that EC number.

Pathway: (8E,10E)-dodeca-8,10-dienol biosynthesis (MetaCyc pathway; reactions matched in BKMS-react)